Category: Xp11.4
Organism: Homo sapiens
Source: CancerGeneCensus, chr band

Members (3):
1. BCOR, DDX3X, USP9X